Pathway: protein lipoylation via endogenous pathway
Organism: Dichelobacter nodosus (strain VCS1703A)

Class: Protein modification

Sub-pathway: protein N(6)-(lipoyl)lysine from octanoyl-[acyl-carrier-protein]
Step 1 of 2: Octanoyltransferase, gene lipB (DNO_0897), UniProt A5EY93, EC 2.3.1.181
  octanoyl-[ACP] + L-lysyl-[protein] = N(6)-octanoyl-L-lysyl-[protein] + holo-[ACP] + H(+) [RHEA:17665]
  Location: Cytoplasm
  Function: Catalyzes the transfer of endogenously produced octanoic acid from octanoyl-acyl-carrier-protein onto the lipoyl domains of lipoate-dependent enzymes. Lipoyl-ACP can also act as a substrate although octanoyl-ACP is likely to be the physiological substrate.
  Evidence for the pathway: by sequence model
Step 2 of 2: Lipoyl synthase, gene lipA (DNO_0480), UniProt A5EVQ3, EC 2.8.1.8
  [[Fe-S] cluster scaffold protein carrying a second [4Fe-4S](2+) cluster] + N(6)-octanoyl-L-lysyl-[protein] + 2 oxidized [2Fe-2S]-[ferredoxin] + 2 S-adenosyl-L-methionine + 4 H(+) = [[Fe-S] cluster scaffold protein] + N(6)-[(R)-dihydrolipoyl]-L-lysyl-[protein] + 4 Fe(3+) + 2 hydrogen sulfide + 2 5'-deoxyadenosine + 2 L-methionine + 2 reduced [2Fe-2S]-[ferredoxin] [RHEA:16585]
  Cofactors: [4Fe-4S] cluster
  Location: Cytoplasm
  Function: Catalyzes the radical-mediated insertion of two sulfur atoms into the C-6 and C-8 positions of the octanoyl moiety bound to the lipoyl domains of lipoate-dependent enzymes, thereby converting the octanoylated domains into lipoylated derivatives.
  Evidence for the pathway: by sequence model
